EC 5.6.2.1: DNA topoisomerase (BRENDA) (part 3 of 16)
Reaction: ATP-independent breakage of single-stranded DNA, followed by passage and rejoining
Inhibitors (-) in Homo sapiens: 10-methoxy-9-{3-[(2,9,10-trimethoxy-5,6-dihydroisoquino[3,2-a]isoquinolinium-3-yl)oxy]propoxy}[1,3]dioxolo[4,5-g]isoquino[3,2-a]isoquinolin-7-ium dichloride (synthetic protoberberine alkaloid, highly active) [Qin 2007]; 10-methoxy-9-{4-[(2,9,10-trimethoxy-5,6-dihydroisoquino[3,2-a]isoquinolinium-3-yl)oxy]butoxy}[1,3]dioxolo[4,5-g]isoquino[3,2-a]isoquinolin-7-ium dichloride (synthetic protoberberine alkaloid, highly active) [Qin 2007]; 3,3'-[butane-1,4-diylbis(oxy)]bis(2,9,10-trimethoxy-5,6-dihydroisoquino[3,2-a]isoquinolinium) dichloride (synthetic protoberberine alkaloid, highly active) [Qin 2007]; 3,3'-[ethane-1,2-diylbis(oxy)]bis(2,9,10-trimethoxy-5,6-dihydroisoquino[3,2-a]isoquinolinium) dichloride (synthetic protoberberine alkaloid, highly active. Strongly stabilize the enzyme-DNA binary complex at low concentration (50100microM). From 0.1 to 1 mM, their ability to stabilize is weak) [Qin 2007]; 3,3'-[propane-1,3-diylbis(oxy)]bis(2,9,10-trimethoxy-5,6-dihydroisoquino[3,2-a]isoquinolinium) dichloride (synthetic protoberberine alkaloid, highly active) [Qin 2007]; 9,9'-[butane-1,4-diylbis(oxy)]bis(10-methoxy-5,6-dihydro[1,3]dioxolo[4,5-g]isoquino[3,2-a]isoquinolin-7-ium) dichloride (synthetic protoberberine alkaloid, highly active) [Qin 2007]; 9,9'-[ethane-1,2-diylbis(oxy)]bis(10-methoxy-5,6-dihydro[1,3]dioxolo[4,5-g]isoquino[3,2-a]isoquinolin-7-ium)dichloride (synthetic protoberberine alkaloid, highly active) [Qin 2007]; 9,9'-[heptane-1,7-diylbis(oxy)]bis(10-methoxy-5,6-dihydro[1,3]dioxolo[4,5-g]isoquino[3,2-a]isoquinolin-7-ium) dichloride (synthetic protoberberine alkaloid, highly active) [Qin 2007]; 9,9'-[hexane-1,6-diylbis(oxy)]bis(10-methoxy-5,6-dihydro[1,3]dioxolo[4,5-g]isoquino[3,2-a]isoquinolin-7-ium) dichloride (synthetic protoberberine alkaloid, highly active) [Qin 2007]; 9,9'-[pentane-1,5-diylbis(oxy)]bis(10-methoxy-5,6-dihydro[1,3]dioxolo[4,5-g]isoquino[3,2-a]isoquinolin-7-ium) dichloride (synthetic protoberberine alkaloid, highly active) [Qin 2007]; 9,9'-[propane-1,3-diylbis(oxy)]bis(10-methoxy-5,6-dihydro[1,3]dioxolo[4,5-g]isoquino[3,2-a]isoquinolin-7-ium) dichloride (synthetic protoberberine alkaloid, highly active. Strongly stabilize the enzyme-DNA binary complex at low concentration (50100microM). From 0.1 to 1 mM, their ability to stabilize is weak) [Qin 2007]; 9-O-(2-aminoethyl)berberine (synthetic protoberberine alkaloid) [Qin 2007]; 9-O-(2-hydroxyethyl)berberine (synthetic protoberberine alkaloid) [Qin 2007]
Inhibitors (-) in Homo sapiens: 9-O-[2-(1H-imidazol-1-yl)ethyl]berberine (synthetic protoberberine alkaloid) [Qin 2007]; 9-O-[2-(4-methylpiperazin-1-yl)ethyl]berberine (synthetic protoberberine alkaloid) [Qin 2007]; Berberine (natural protoberberine alkaloid) [Qin 2007]; berberrubine (natural protoberberine alkaloid) [Qin 2007]; camptothecin (topoisomerase I poison) [Qin 2007]; coptisine (natural protoberberine alkaloid) [Qin 2007]; Jatrorrhizine (natural protoberberine alkaloid) [Qin 2007]; jatrorubine (natural protoberberine alkaloid) [Qin 2007]; series of natural and synthetic protoberberine alkaloid evaluated for their inhibitory activities towards DNA topoisomerase I. Natural, monomeric protoberberine alkaloids and their mono-modified congeners show only minor activities. Most of the dimeric protoberberine alkaloids are highly active [Qin 2007]; palmatine (natural protoberberine alkaloid) [Qin 2007]; palmatrubine (natural protoberberine alkaloid) [Qin 2007]; 1,3-[6-(3-Amino-1-propyl)-5,6-dihydro-2,3-dimethoxy-8,9-methylenedioxy-5,11-dioxo-11H-indeno[1,2-c]isoquinoline]-[5',6'-dihydro-6'-(3'-amino-1'-propyl)-5',11'-dioxo-11'H-indeno[1,2-c]-isoquinoline]propane bis(trifluoroacetate) [Nagarajan 2006a]; 6-(3-aminopropyl)-5H-indeno[1,2-c]isoquinoline-5,11(6H)-dione (class of non-camptothecin topoisomerase I inhibitors, exert cytotoxicity by trapping the covalent complex formed between DNA and Top1during relaxation of DNA supercoils) [Nagarajan 2006a]; bis-1,2-[(5,6-dihydro-5,11-diketo-11H-indeno[1,2-c]isoquinoline)-6-(ethylamino)-ethylamino]ethane tetra(trifluoroacetate) [Nagarajan 2006a]; bis-1,2-[(5,6-dihydro-5,11-diketo-11H-indeno[1,2-c]isoquinoline)-6-ethylamino]ethane bis(trifluoroacetate) (weak activity) [Nagarajan 2006a]; bis-1,2-[(5,6-dihydro-5,11-diketo-11H-indeno[1,2-c]isoquinoline)-6-propylamino]ethane bis(trifluoroacetate) (similar activity as 1 microM camptothecin) [Nagarajan 2006a]; bis-1,3-[(5,6-dihydro-5,11-diketo-11H-indeno[1,2-c]isoquinoline)-6-ethylamino]propane bis(trifluoroacetate) (similar activity as 1 microM camptothecin) [Nagarajan 2006a]; bis-1,3-[(5,6-dihydro-5,11-diketo-11H-indeno[1,2-c]isoquinoline)-6-propylamino]propane bis(trifluoroacetate) (similar activity as 1 microM camptothecin) [Nagarajan 2006a]; bis-1,3-[(5,6-dihydro-5,11-diketo-2,3-dimethoxy-11H-indeno-[1,2-c]isoquinoline)-6-ethylamino]propane bis(trifluoroacetate) [Nagarajan 2006a]; bis-1,3-[(5,6-dihydro-5,11-diketo-2,3-dimethoxy-11H-indeno-[1,2-c]isoquinoline)-6-propylamino]propane bis(trifluoroacetate) [Nagarajan 2006a]
Inhibitors (-) in Homo sapiens: bis-1,3-[(5,6-dihydro-5,11-diketo-3-nitro-11H-indeno[1,2-c]isoquinoline)-6-ethylamino]propane bis(trifluoroacetate) [Nagarajan 2006a]; bis-1,4-[(5,6-dihydro-5,11-diketo-11H-indeno[1,2-c]isoquinoline)-(6-propyl-tert-BOCamino)]butane (weak activity) [Nagarajan 2006a]; bis-1,4-[(5,6-dihydro-5,11-diketo-11H-indeno[1,2-c]isoquinoline)-6-propylamino]butane bis(trifluoroacetate) (similar activity as 6-(3-aminopropyl)-5H-indeno[1,2-c]isoquinoline-5,11(6H)-dione) [Nagarajan 2006a]; bis[(5,6-dihydro-5,11-diketo-11H-indeno[1,2-c]isoquinoline)-6-(ethylamino)-ethyl]amine tris(trifluoroacetate) (similar activity as 6-(3-aminopropyl)-5H-indeno[1,2-c]isoquinoline-5,11(6H)-dione) [Nagarajan 2006a]; bis[(5,6-dihydro-5,11-diketo-11H-indeno[1,2-c]isoquinoline)-6-ethyl]amine (weak activity) [Nagarajan 2006a]; bis[(5,6-dihydro-5,11-diketo-11H-indeno[1,2-c]isoquinoline)-6-propyl]amine (weak activity) [Nagarajan 2006a]; bis[(5,6-dihydro-5,11-diketo-11H-indeno[1,2-c]isoquinoline)-6-propyl]methylamine (weak activity) [Nagarajan 2006a]; bis[(5,6-dihydro-5,11-diketo-11H-indeno[1,2-c]isoquinoline)]-(6-ethyl,6'-propyl)ammonium Trifluoroacetate (weak activity) [Nagarajan 2006a]; bis[(5,6-dihydro-5,11-diketo-11H-indeno[1,2-c]isoquinoline)]-(6-propyl,6'-butyl)amine hydrochloride (weak activity) [Nagarajan 2006a]; biological results for substituted compounds revealed a disagreement between the structure-activity relationships of monomeric indenoisoquinoline and bisindenoisoquinoline as Top1 inhibitors, but cytotoxicity maintained for both series of compounds. Bisindenoisoquinoline to determine effect of indenoisoquinoline dimerization on cytotoxicity and Top1 inhibition. It is conceivable that it could exert antitumor activity by targeting DNA itself, apart from Top1 [Nagarajan 2006a]; 2,3-dimethoxy-6-methyl-5H-[1,3]dioxolo[5,6]indeno[1,2-c]isoquinoline-5,12(6H)-dione (novel functionalities appended to the lactam side chain of the indenoisoquinolines. Development of indenoisoquinoline Top1 inhibitors where the di(methoxy) and methylenedioxy substituents on the aromatic nucleus are combined with previously utilized and novel heterocyclic lactam side chains in an effort to improve the anticancer activity of the indenoisoquinolines) [Nagarajan 2006b]; 3-(2,3-dimethoxy-5,12-dioxo-5,12-dihydro-6H-[1,3]dioxolo[5,6]indeno[1,2-c]isoquinolin-6-yl)propan-1-aminium chloride (higher activity than the parent compound 2,3-dimethoxy-6-methyl-5H-[1,3]dioxolo[5,6]indeno[1,2-c]isoquinoline-5,12(6H)-dione) [Nagarajan 2006b]
Inhibitors (-) in Homo sapiens: 3-(imidazolyl-1-propyl)-5,6-dihydro-2,3-dimethoxy-8,9-methylenedioxy-5,11-dioxo-11H-indeno[1,2-c]isoquinoline hydrochloride (higher activity than the parent compound 2,3-dimethoxy-6-methyl-5H-[1,3]dioxolo[5,6]indeno[1,2-c]isoquinoline-5,12(6H)-dione) [Nagarajan 2006b]; 3-[(1-hydroxyethyl-piperazine)-1-propyl]-5,6-dihydro-2,3-dimethoxy-8,9-methylenedioxy-5,11-dioxo-11H-indeno[1,2-c]isoquinoline (similar activity as the parent compound 2,3-dimethoxy-6-methyl-5H-[1,3]dioxolo[5,6]indeno[1,2-c]isoquinoline-5,12(6H)-dione) [Nagarajan 2006b]; 3-[(1-methylpiperazinyl)-1-propyl]-5,6-dihydro-2,3-dimethoxy-8,9-methylenedioxy-5,11-dioxo-11H-indeno[1,2-c]isoquinoline (weak activity) [Nagarajan 2006b]; 3-[(morpholinyl)-1-propyl]-5,6-dihydro-2,3-dimethoxy-8,9-methylenedioxy-5,11-dioxo-11H-indeno[1,2-c]isoquinoline (higher activity than the parent compound 2,3-dimethoxy-6-methyl-5H-[1,3]dioxolo[5,6]indeno[1,2-c]isoquinoline-5,12(6H)-dione) [Nagarajan 2006b]; 3-[(thiomorpholinyl)-1-propyl]-5,6-dihydro-2,3-dimethoxy-8,9-methylenedioxy-5,11-dioxo-11H-indeno[1,2-c]isoquinoline (similar activity as the parent compound 2,3-dimethoxy-6-methyl-5H-[1,3]dioxolo[5,6]indeno[1,2-c]isoquinoline-5,12(6H)-dione) [Nagarajan 2006b]; 6-(3-homopiperazinyl-1-propyl)-5,6-dihydro-2,3-dimethoxy-8,9-methylenedioxy-5,11-dioxo-11H-indeno[1,2-c]isoquinoline dihydrochloride (higher activity than the parent compound 2,3-dimethoxy-6-methyl-5H-[1,3]dioxolo[5,6]indeno[1,2-c]isoquinoline-5,12(6H)-dione) [Nagarajan 2006b]; 6-(3-piperazinyl-1-propyl)-5,6-dihydro-2,3-dimethoxy-8,9-methylenedioxy-5,11-dioxo-11H-indeno[1,2-c]isoquinoline dihydrochloride (similar activity as the parent compound 2,3-dimethoxy-6-methyl-5H-[1,3]dioxolo[5,6]indeno[1,2-c]isoquinoline-5,12(6H)-dione) [Nagarajan 2006b]; 6-(3-thiazolylamino-1-propyl)-5,6-dihydro-2,3-dimethoxy-8,9-methylenedioxy-5,11-dioxo-11H-indeno[1,2-c]isoquinoline dihydrochloride (higher activity than the parent compound 2,3-dimethoxy-6-methyl-5H-[1,3]dioxolo[5,6]indeno[1,2-c]isoquinoline-5,12(6H)-dione) [Nagarajan 2006b]; 6-[(3-morpholylethylamino)-1-propyl]-5,6-dihydro-2,3-dimethoxy-8,9-methylenedioxy-5,11-dioxo-11H-indeno[1,2-c]isoquinoline (higher activity than the parent compound 2,3-dimethoxy-6-methyl-5H-[1,3]dioxolo[5,6]indeno[1,2-c]isoquinoline-5,12(6H)-dione) [Nagarajan 2006b]; 6-[3-(1H-imidazol-1-yl)propyl]-2,3-dimethoxy-5H-indeno[1,2-c]isoquinoline-5,11(6H)-dione (higher activity than the parent compound 2,3-dimethoxy-6-methyl-5H-[1,3]dioxolo[5,6]indeno[1,2-c]isoquinoline-5,12(6H)-dione) [Nagarajan 2006b]
Inhibitors (-) in Homo sapiens: 6-[3-(1H-imidazol-1-yl)propyl]-3-nitro-5H-indeno[1,2-c]isoquinoline-5,11(6H)-dione hydrochloride (higher activity than the parent compound 2,3-dimethoxy-6-methyl-5H-[1,3]dioxolo[5,6]indeno[1,2-c]isoquinoline-5,12(6H)-dione) [Nagarajan 2006b]; 6-[3-(1H-imidazol-1-yl)propyl]-5H-indeno[1,2-c]isoquinoline-5,11(6H)-dione (higher activity than the parent compound 2,3-dimethoxy-6-methyl-5H-[1,3]dioxolo[5,6]indeno[1,2-c]isoquinoline-5,12(6H)-dione) [Nagarajan 2006b]; 6-[3-(3-hydroxypiperidinyl)-1-propyl]-5,6-dihydro-2,3-dimethoxy-8,9-methylenedioxy-5,11-dioxo-11H-indeno[1,2-c]isoquinoline hydrochloride (higher activity than the parent compound 2,3-dimethoxy-6-methyl-5H-[1,3]dioxolo[5,6]indeno[1,2-c]isoquinoline-5,12(6H)-dione) [Nagarajan 2006b]; 6-[3-(4-aminopiperidinyl)-1-propyl]-5,6-dihydro-2,3-dimethoxy-8,9-methylenedioxy-5,11-dioxo-11H-indeno[1,2-c]isoquinoline dihydrochloride (weak activity) [Nagarajan 2006b]; 6-[3-pyrazolyl-1-propyl]-5,6-dihydro-2,3-dimethoxy-8,9-methylenedioxy-5,11-dioxo-11H-indeno[1,2-c]isoquinoline (similar activity as the parent compound 2,3-dimethoxy-6-methyl-5H-[1,3]dioxolo[5,6]indeno[1,2-c]isoquinoline-5,12(6H)-dione) [Nagarajan 2006b]; 6-[3-[2-(1,2,4)]-triazolyl-1-propyl]-5,6-dihydro-2,3-dimethoxy-8,9-methylenedioxy-5,11-dioxo-11H-indeno[1,2-c]isoquinoline hydrochloride (higher activity than the parent compound 2,3-dimethoxy-6-methyl-5H-[1,3]dioxolo[5,6]indeno[1,2-c]isoquinoline-5,12(6H)-dione) [Nagarajan 2006b]; indenoisoquinoline topoisomerase I (Top1) inhibitors. lactam substituents possessing nitrogen heterocycles can provide highly cytotoxic compounds with potent Top1 inhibition. Molecular modeling of these compounds in complex with DNA and Top1 suggests that some of the lactam substituents are capable of interacting with the DNA base pairs above and below the site of intercalation and/or with Top1 amino acid residues, resulting in increased biological activity [Nagarajan 2006b]; 5-phenyl-2'-(indolo-6-yl)bibenzimidazole (5P2'IBB) [Khan 2007]; Hoechst 33258 [Khan 2007, Ranjan 2017]; 17-beta-3-oxo-18-norandrost-4-ene-17-carboxylic acid -4-bromo-benzene sulfonic acid ester (partial or complete inhibition of hTopo is only observed at relatively high compound concentrations in the range 5 to 20 microM) [Bond 2006]; biphenyl-3,4'-diylbis(arsonic acid) and 5-(2,2-dimethyl-1,3-dioxolan-4-yl)-2,2-dimethyl-6-[(4-methylphenyl)sulfonyl]tetrahydrofuro[2,3-d][1,3]dioxole show no inhibition even at compound concentrations of 20 microM [Bond 2006]
Inhibitors (-) in Homo sapiens: [3-[(E)-2-carboxyethenyl]phenyl](dihydroxy)oxoantimonate(2-) (partial or complete inhibition of hTopo is only observed at relatively high compound concentrations in the range 5 to 20 microM) [Bond 2006]; camptothecin (Camptothecin poisoning of TopIB induces accumulation of positively supercoiled DNA in G1- and S-phase yeast cells. Mechanism of camptothecin-induced toxicity derives from TopIB-dependent accumulation of positive supercoils) [Koster 2007]; topotecan (Camptothecin analogue, induce cell death by poisoning DNA topoisomerase I, topotecan significantly hinders topoisomerase-mediated DNA uncoiling, with a more pronounced effect on the removal of positive (overwound) versus negative supercoils. Significant activity against adult and paediatric solid tumours) [Koster 2007]; camptothecin (when CPT is added the cleavage religation equilibrium is shifted toward cleavage) [Fiorani 2006]; colcemid (microtubule inhibitor, arrests cells in M phase, followed by induction of apotosis, 1 and 5 ng/ml colcemid display only modest cytotoxic effects. 10, 50 and 100 ng/ml induce pronounced cell death as measured by flow cytometry analysis) [Rockstroh 2007]; tumor suppressor p53 not only plays a key role in the regulation of the htopoI response to UV-C irradiation but also to treatment with colcemid [Rockstroh 2007]; Tumor necrosis factor alpha (TNFalpha induces receptor-mediated apotosis. Receptor-mediated apoptosis induced by TNFalpha results in a very strong htopoI damage response, further indicating a general involvement of htopoI in apoptosis) [Rockstroh 2007]; 4,4',4'',4'''-porphyrin-5,10,15,20-tetrayltetrabenzoic acid [Zhai 2008]; beta-octabromo-meso-tetra(4-carboxyl)phenyl porphyrin [Zhai 2008]; beta-octaphenyl-meso-tetra(4-carboxyl)phenyl porphyrin [Zhai 2008]; 11-acetyl-10-amino-indolizino[3,2-g]quinoline-5,12-dione [Cheng 2008a]; 11-acetyl-10-bromo-indolizino[3,2-g]quinoline-5,12-dione [Cheng 2008a]; 11-acetyl-10-chloro-indolizino[3,2-g]quinoline-5,12-dione [Cheng 2008a]; 11-acetyl-10-fluoro-indolizino[3,2-g]quinoline-5,12-dione [Cheng 2008a]; 11-acetyl-10-hydroxy-indolizino[3,2-g]quinoline-5,12-dione [Cheng 2008a]; 11-acetylindolizino[3,2-g]quinoline-5,12-dione [Cheng 2008a]; 11-methylindolizino[3,2-g]quinoline-5,12-dione [Cheng 2008a]; 5,12-dioxo-5,12-dihydroindolizino[2,3-g]quinoline-6-carbonitrile [Cheng 2008a]; 5,12-dioxo-5,12-dihydroindolizino[3,2-g]quinoline-11-carbonitrile [Cheng 2008a]; 6-acetyl-7-amino-indolizino[2,3-g]quinoline-5,12-dione [Cheng 2008a]
Inhibitors (-) in Homo sapiens: 6-acetyl-7-bromo-indolizino[2,3-g]quinoline-5,12-dione [Cheng 2008a]; 6-acetyl-7-chloro-indolizino[2,3-g]quinoline-5,12-dione [Cheng 2008a]; 6-acetyl-7-fluoro-indolizino[2,3-g]quinoline-5,12-dione [Cheng 2008a]; 6-acetyl-7-hydroxy-indolizino[2,3-g]quinoline-5,12-dione [Cheng 2008a]; 6-acetylindolizino[2,3-g]quinoline-5,12-dione [Cheng 2008a]; 6-methylindolizino[2,3-g]quinoline-5,12-dione [Cheng 2008a]; ethyl 10-amino-5,12-dioxo-5,12-dihydroindolizino[3,2-g]quinoline 11-carboxylate [Cheng 2008a]; ethyl 10-bromo-5,12-dioxo-5,12-dihydroindolizino[3,2-g]quinoline 11-carboxylate [Cheng 2008a]; ethyl 10-chloro-5,12-dioxo-5,12-dihydroindolizino[3,2-g]quinoline 11-carboxylate [Cheng 2008a]; ethyl 10-fluoro-5,12-dioxo-5,12-dihydroindolizino[3,2-g]quinoline 11-carboxylate [Cheng 2008a]; ethyl 10-hydroxy-5,12-dioxo-5,12-dihydroindolizino[3,2-g]quinoline 11-carboxylate [Cheng 2008a]; ethyl 10-methyl-5,12-dioxo-5,12-dihydroindolizino[3,2-g]quinoline 11-carboxylate [Cheng 2008a]; ethyl 5,12-dioxo-5,12-dihydroindolizino[2,3-g]isoquinoline-6-carboxylate [Cheng 2008a]; ethyl 5,12-dioxo-5,12-dihydroindolizino[2,3-g]quinoline 6-carboxylate [Cheng 2008a]; ethyl 5,12-dioxo-5,12-dihydroindolizino[3,2-g]isoquinoline-11-carboxylate [Cheng 2008a]; ethyl 5,12-dioxo-5,12-dihydroindolizino[3,2-g]quinoline 11-carboxylate [Cheng 2008a]; ethyl 6,11-dioxo-6,11-dihydrobenzo[f]-pyrido[1,2-alpha]indole 12-carboxylate [Cheng 2008a]; ethyl 7-amino-5,12-dioxo-5,12-dihydroindolizino[2,3-g]quinoline 6-carboxylate [Cheng 2008a]; ethyl 7-bromo-5,12-dioxo-5,12-dihydroindolizino[2,3-g]quinoline 6-carboxylate [Cheng 2008a]; ethyl 7-chloro-5,12-dioxo-5,12-dihydroindolizino[2,3-g]quinoline 6-carboxylate [Cheng 2008a]; ethyl 7-fluoro-5,12-dioxo-5,12-dihydroindolizino[2,3-g]quinoline 6-carboxylate [Cheng 2008a]; ethyl 7-hydroxy-5,12-dioxo-5,12-dihydroindolizino[2,3-g]quinoline 6-carboxylate [Cheng 2008a]; ethyl 7-methyl-5,12-dioxo-5,12-dihydroindolizino[2,3-g]quinoline 6-carboxylate [Cheng 2008a]; indolizino[2,3-g]quinoline-5,12-dione [Cheng 2008a]; indolizino[3,2-g]quinoline-5,12-dione [Cheng 2008a]; 1-hydroxy-8-methoxyanthracene-9,10-dione [Dallavalle 2008]; 1-[2-(dimethylamino)ethoxy]-8-methoxyanthracene-9,10-dione [Dallavalle 2008]; 11-hydroxy-2-methyl-4H-naphtho[2,3-h]chromene-4,7,12-trione [Dallavalle 2008]; 11-hydroxy-2-methyl-8-nitro-4H-naphtho[2,3-h]chromene-4,7,12-trione [Dallavalle 2008]; 11-hydroxy-2-phenyl-4H-naphtho[2,3-h]chromene-4,7,12-trione [Dallavalle 2008]
Inhibitors (-) in Homo sapiens: 11-methoxy-2-methyl-4H-naphtho[2,3-h]chromene-4,7,12-trione [Dallavalle 2008]; 11-methoxy-2-phenyl-4H-naphtho[2,3-h]chromene-4,7,12-trione [Dallavalle 2008]; 11-[2-(dimethylamino)ethoxy]-2-methyl-4H-naphtho[2,3-h]chromene-4,7,12-trione [Dallavalle 2008]; 3,10-dibromo-11-hydroxy-2-methyl-4H-naphtho[2,3-h]chromene-4,7,12-trione [Dallavalle 2008]; 3-bromo-11-hydroxy-2-methyl-4H-naphtho[2,3-h]chromene-4,7,12-trione [Dallavalle 2008]; 4-hydroxy-5-methoxy-1-nitroanthracene-9,10-dione [Dallavalle 2008]; 5,9,11-trimethoxy-2-methyl-4H-naphtho[2,3-h]chromene-4,7,12-trione [Dallavalle 2008]; topopyrone A [Dallavalle 2008]; topopyrone B [Dallavalle 2008]; topopyrone C [Dallavalle 2008]; topopyrone D [Dallavalle 2008, Capranico 2010]; topotecan [Dallavalle 2008, Beretta 2008, Losasso 2008, Cinelli 2009, You 2009, Song 2010, Kurtzberg 2011, Gentry 2011, Liu 2011a, Drwal 2011, Cortopassi 2014, Yu 2015, Kumar 2014, Xin 2017, Gokduman 2016]; 2-(6-methyl-5,7-dioxo-5,6,7,13-tetrahydro-12H-indolo[2,3-a]pyrrolo[3,4-c]carbazol-12-yl)-N-[2-methyl-1-(morpholin-4-ylcarbonyl)propyl]acetamide [Li 2009]; 2-(6-methyl-5,7-dioxo-5,6,7,13-tetrahydro-12H-indolo[2,3-a]pyrrolo[3,4-c]carbazol-12-yl)-N-[3-methyl-1-[(4-methylpiperazin-1-yl)carbonyl]butyl]acetamide [Li 2009]; JDC-108 [Li 2009]; methyl N-[(6-methyl-5,7-dioxo-5,6,7,13-tetrahydro-12H-indolo[2,3-a]pyrrolo[3,4-c]carbazol-12-yl)acetyl]glycinate [Li 2009]; N-[1-benzyl-2-(4-ethylpiperazin-1-yl)-2-oxoethyl]-2-(6-methyl-5,7-dioxo-5,6,7,13-tetrahydro-12H-indolo[2,3-a]pyrrolo[3,4-c]carbazol-12-yl)acetamide [Li 2009]; N-[1-[(4-ethylpiperazin-1-yl)carbonyl]-3-methylbutyl]-2-(6-methyl-5,7-dioxo-5,6,7,13-tetrahydro-12H-indolo[2,3-a]pyrrolo[3,4-c]carbazol-12-yl)acetamide [Li 2009]; 2-[4-[(4,11-dihydroxy-5,10-dioxo-5,10-dihydro-1H-naphtho[2,3-f]indol-3-yl)methyl]piperazin-1-yl]ethyl acetate [Dezhenkova 2008]; 3-[(1-azabicyclo[2.2.2]oct-3-ylamino)methyl]-4,11-dihydroxy-1H-naphtho[2,3-f]indole-5,10-dione [Dezhenkova 2008]; 3-[(dimethylamino)methyl]-4,11-dihydroxy-1H-naphtho[2,3-f]indole-5,10-dione [Dezhenkova 2008]; 4,11-bis([2-[(2-hydroxyethyl)amino]ethyl]amino)-1H-naphtho[2,3-f]indole-5,10-dione [Dezhenkova 2008]; 4,11-bis[(2-aminoethyl)amino]-1H-naphtho[2,3-f]indole-5,10-dione [Dezhenkova 2008]; 4,11-bis[[2-(dimethylamino)ethyl]amino]-1H-naphtho[2,3-f]indole-5,10-dione [Dezhenkova 2008]; 4,11-bis{[2-(methylamino)ethyl]amino}-1H-naphtho[2,3-f]indole-5,10-dione [Dezhenkova 2008]; 4,11-dihydroxy-3-[(4-methylpiperazin-1-yl)methyl]-1H-naphtho[2,3-f]indole-5,10-dione [Dezhenkova 2008]
Inhibitors (-) in Homo sapiens: camptothecine [Dezhenkova 2008]; doxorubicin [Dezhenkova 2008]; CPT-11 [Ambrosini 2008]; flavopiridol [Ambrosini 2008]; SN-38 (active metabolite of CPT-11) [Ambrosini 2008]; glutathione S-transferase-Par-4 [Goswami 2008]; Par-4 (tumor suppressor protein, prostate apoptosis response-4, binds to TOP1, via its leucine zipper domain, and prevents TOP1 interaction with the DNA) [Goswami 2008]; Par-4-GFP [Goswami 2008]; (+)-cheilanthifoline (very weak inhibition) [Cheng 2008b]; (+)-isocorydine [Cheng 2008b]; (-)-cavidine (very weak inhibition) [Cheng 2008b]; (-)-pallidine (comparable to camptothecin) [Cheng 2008b]; (-)-scoulerine (inhibition comparable to camptothecin) [Cheng 2008b]; (-)-tetrahydropalmatine (very weak inhibition) [Cheng 2008b]; Berberine (moderate inhibition) [Cheng 2008b]; chelerythrine [Cheng 2008b]; corypalline (moderate inhibition) [Cheng 2008b]; dehydrocavidine (moderate inhibition) [Cheng 2008b]; dehydrocheilanthifoline (moderate inhibition) [Cheng 2008b]; dehydrodiscretamine (moderate inhibition) [Cheng 2008b]; feruloyl agmatine (moderate inhibition) [Cheng 2008b]; palmatine (moderate inhibition) [Cheng 2008b]; (-)-cryptotanshinone (diterpenoid from Salvia castanea f. tomentos) [Han 2008]; 10-Hydroxycamptothecin [Han 2008, You 2009]; 7-ketoroyleanone (diterpenoid from Orthosiphon wulfenioides) [Han 2008]; antofine (alkaloid from Cynanchum komarovii) [Han 2008]; chrysin 6-C-beta-D-glucopyranosyl 8-C-alpha-L-arabinopyranoside (flavonoid from Scutellaria amoena) [Han 2008]; cis-2',5,7-trihydroxyflavanonol 3-O-beta-D-glucopyranoside (flavonoid from Scutellaria amoena) [Han 2008]; dihydrotanshinone I (diterpenoid from Salvia castanea f. tomentos) [Han 2008]; taxol [Han 2008]; vincristine [Han 2008]; winchic acid (triterpenoid from Winchia calophylla) [Han 2008]; ARC-111 [Beretta 2008, Gokduman 2016]; diflomotecan [Beretta 2008]; edotecarin [Beretta 2008, Capranico 2010, Gokduman 2016]; gimatecan [Beretta 2008]; homocamptothecin [Beretta 2008]; irinotecan [Beretta 2008, Cinelli 2009, You 2009, Gentry 2011, Drwal 2011, Yu 2015, Kumar 2014, Xin 2017, Gokduman 2016]; IT-101 [Beretta 2008]; NSC-724998 [Beretta 2008]; NSC-725776 [Beretta 2008]; ST1968 [Beretta 2008]; thiocamptothecin [Beretta 2008]; topopyrone [Beretta 2008]; XMT-1001 [Beretta 2008]; Selenite (selenite induces topoisomerase I-DNA complexes in K562 cells) [Lopez-Lazaro 2008]; 3-(4-chlorophenyl)-1-(4'-hydroxyphenyl)-2-propen-1-one (chalcones (1,3-diaryl-2-propen-1-ones) are alpha, beta-unsaturated ketones with cytotoxic and anticancer properties. Compound has the highest Hammett and log P values (0.23 and 4.21, respectively) and exerted both highest cytotoxicity and strongest DNA topoisomerase I inhibition) [Gul 2009]
Inhibitors (-) in Homo sapiens: 3-(4-methylphenyl)-1-(4'-hydroxyphenyl)-2-propen-1-one (chalcones (1,3-diaryl-2-propen-1-ones) are alpha, beta-unsaturated ketones with cytotoxic and anticancer properties. Compound shows moderate interference with the DNA topoisomerase I) [Gul 2009]; 3-phenyl-1-(4'-hydroxyphenyl)-2-propen-1-one (chalcones (1,3-diaryl-2-propen-1-ones) are alpha, beta-unsaturated ketones with cytotoxic and anticancer properties. Compound shows moderate interference with the DNA topoisomerase I) [Gul 2009]; 3-(4-methoxyphenyl)-1-(4'-hydroxyphenyl)-2-propen-1-one and3-(2-thienyl)-1-(4'-hydroxyphenyl)-2-propen-1-one do not interfere with the enzyme [Gul 2009]; bis(5,6-dimethyl-1H-benzo[d]imidazol-2-yl)methane [Alpan 2009]; bis(5-methyl-1H-benzo[d]imidazol-2-yl)methane [Alpan 2009]; 2,3-dichloro-5H-isoindolo[2,1-a]quinoxalin-6-one [Diana 2008]; 2,3-dimethyl-5H-isoindolo[2,1-a]quinoxalin-6-one [Diana 2008]; 3-methoxy-5H-isoindolo[2,1-a]quinoxalin-6-one [Diana 2008]; 4-methyl-5H-isoindolo[2,1-a]quinoxalin-6-one [Diana 2008]; determination for every cell line: GI50 (concentration inhibiting 50% net cell growth), TGI (total growth inhibition), and LC50 (concentration leading to 50% net cell death) [Diana 2008]; 14-(1-imidazolylmethyl)-2H-5,11a-diazadibenzo[b,h]fluoren-11-one [Cinelli 2008]; 14-(1-morpholinomethyl)-2H-5,11a-diazadibenzo[b,h]fluoren-11-one [Cinelli 2008]; 14-(3-aminopropyl)-12H-5,11a-diazadibenzo[b,h]fluoren-11-one dihydrochloride [Cinelli 2008]; 14-(3-N-ethanolaminopropyl)-12H-5,11a-diazadibenzo[b,h]fluoren-11-one trifluoroacetate [Cinelli 2008]; 14-(N,N-dimethylaminomethyl)-2H-5,11a-diazadibenzo[b,h]fluoren-11-one [Cinelli 2008]; 14-(N-ethanolaminomethyl)-2H-5,11a-diazadibenzo[b,h]fluoren-11one [Cinelli 2008]; 14-aminomethyl-12H-5,11a-diazadibenzo[b,h]fluoren-11-one dihydrochloride [Cinelli 2008]; 14-chloromethyl-12H-5,11a-diazadibenzo[b,h]fluoren-11-one [Cinelli 2008]; 14-[(1-imidazolyl)propylaminomethyl]-12H-5,11a-diazadibenzo[b,h]fluoren-11-one [Cinelli 2008]; 14-[1-(N-methylpiperazinylmethyl)]-2H-5,11a-diazadibenzo[b,h]fluoren-11-one [Cinelli 2008]; 14-[3(1-morpholinopropyl)]-12H-5,11a-diazadibenzo[b,h]fluoren-11-one trifluoroacetate [Cinelli 2008]; 14-[3-(1-imidazolylpropyl)]-12H-5,11a-diazadibenzo[b,h]fluoren-11-one trifluoroacetate [Cinelli 2008]; 14-[3-(N,N-dimethylaminopropyl)]-12H-5,11a-diazadibenzo[b,h]fluoren-11-one trifluoroacetate [Cinelli 2008]; 14-[N-(S)-3-hydroxypyrrolidinomethyl]-12H-5,11a diazadibenzo[b,h]fluoren-11-one [Cinelli 2008]

References:
[Qin 2007] Qin, Y.; Pang, J.Y.; Chen, W.H.; Zhao, Z.Z.; Liu, L.; Jiang, Z.H. Inhibition of DNA topoisomerase I by natural and synthetic mono- and dimeric protoberberine alkaloids (2007), Chem. Biodivers., 4, 481-487.
[Nagarajan 2006a] Nagarajan, M.; Morrell, A.; Antony, S.; Kohlhagen, G.; Agama, K.; Pommier, Y.; Ragazzon, P.A.; Garbett, N.C.; Chaires, J.B.; Hollingshead, M.; Cushman, M. Synthesis and biological evaluation of bisindenoisoquinolines as topoisomerase I inhibitors (2006), J. Med. Chem., 49, 5129-5140.
[Nagarajan 2006b] Nagarajan, M.; Morrell, A.; Ioanoviciu, A.; Antony, S.; Kohlhagen, G.; Agama, K.; Hollingshead, M.; Pommier, Y.; Cushman, M. Synthesis and evaluation of indenoisoquinoline topoisomerase I inhibitors substituted with nitrogen heterocycles (2006), J. Med. Chem., 49, 6283-6289.
[Khan 2007] Khan, Q.A.; Pilch, D.S. Topoisomerase I-mediated DNA cleavage induced by the minor groove-directed binding of bibenzimidazoles to a distal site (2007), J. Mol. Biol., 365, 561-569.
[Bond 2006] Bond, A.; Reichert, Z.; Stivers, J.T. Novel and specific inhibitors of a poxvirus type I topoisomerase (2006), Mol. Pharmacol., 69, 547-557.
[Koster 2007] Koster, D.A.; Palle, K.; Bot, E.S.; Bjornsti, M.A.; Dekker, N.H. Antitumour drugs impede DNA uncoiling by topoisomerase I (2007), Nature, 448, 213-217.
[Fiorani 2006] Fiorani, P.; Chillemi, G.; Losasso, C.; Castelli, S.; Desideri, A. The different cleavage DNA sequence specificity explains the camptothecin resistance of the human topoisomerase I Glu418Lys mutant (2006), Nucleic Acids Res., 34, 5093-5100.
[Rockstroh 2007] Rockstroh, A.; Kleinert, A.; Kramer, M.; Grosse, F.; Soe, K. Cellular stress triggers the human topoisomerase I damage response independently of DNA damage in a p53 controlled manner (2007), Oncogene, 26, 123-131.
[Zhai 2008] Zhai, B.; Shuai, L.; Yang, L.; Weng, X.; Wu, L.; Wang, S.; Tian, T.; Wu, X.; Zhou, X.; Zheng, C. Octa-substituted anionic porphyrins: topoisomerase I inhibition and tumor cell apoptosis induction (2008), Bioconjug. Chem., 19, 1535-1542.
[Cheng 2008a] Cheng, Y.; An, L.K.; Wu, N.; Wang, X.D.; Bu, X.Z.; Huang, Z.S.; Gu, L.Q. Synthesis, cytotoxic activities and structure-activity relationships of topoisomerase I inhibitors: indolizinoquinoline-5,12-dione derivatives (2008), Bioorg. Med. Chem., 16, 4617-4625.
[Dallavalle 2008] Dallavalle, S.; Gattinoni, S.; Mazzini, S.; Scaglioni, L.; Merlini, L.; Tinelli, S.; Beretta, G.L.; Zunino, F. Synthesis and cytotoxic activity of a new series of topoisomerase I inhibitors (2008), Bioorg. Med. Chem. Lett., 18, 1484-1489.
[Li 2009] Li, Z.; Zhai, F.; Zhao, L.; Guo, Q.; You, Q. Design and synthesis of N-methylmaleimide indolocarbazole bearing modified 2-acetamino acid moieties as Topoisomerase I inhibitors (2009), Bioorg. Med. Chem. Lett., 19, 406-409.
[Dezhenkova 2008] Dezhenkova, L.G.; Susova, O.Y.; Shchekotikhin, A.E.; Preobrazhenskaya, M.N.; Shtil, A.A. Naphtho[2,3-f]indole-5,10-dione aminoalkyl derivatives: a new class of topoisomerase I inhibitors (2008), Bull. Exp. Biol. Med., 145, 334-337.
[Ambrosini 2008] Ambrosini, G.; Seelman, S.L.; Qin, L.X.; Schwartz, G.K. The cyclin-dependent kinase inhibitor flavopiridol potentiates the effects of topoisomerase I poisons by suppressing Rad51 expression in a p53-dependent manner (2008), Cancer Res., 68, 2312-2320.
[Goswami 2008] Goswami, A.; Qiu, S.; Dexheimer, T.S.; Ranganathan, P.; Burikhanov, R.; Pommier, Y.; Rangnekar, V.M. Par-4 binds to topoisomerase 1 and attenuates its DNA relaxation activity (2008), Cancer Res., 68, 6190-6198.
[Cheng 2008b] Cheng, X.; Wang, D.; Jiang, L.; Yang, D.; Chem. Biodivers. 5, 1335-1344 (2008) DNA topoisomerase I inhibitory alkaloids from Corydalis saxicola
[Han 2008] Han, H.J.; Tan, N.H.; Zeng, G.Z.; Fan, J.T.; Huang, H.Q.; Ji, C.J.; Jia, R.R.; Zhao, Q.S.; Zhang, Y.J.; Hao, X.J.; Wang, L.Q. Natural inhibitors of DNA topoisomerase I with cytotoxicities (2008), Chem. Biodivers., 5, 1364-1368.
[Beretta 2008] Beretta, G.L.; Perego, P.; Zunino, F. Targeting topoisomerase I: molecular mechanisms and cellular determinants of response to topoisomerase I inhibitors (2008), Expert Opin. Ther. Targets, 12, 1243-1256.
[Lopez-Lazaro 2008] Lopez-Lazaro, M.; Willmore, E.; Elliott, S.L.; Austin, C.A. Selenite induces topoisomerase I and II-DNA complexes in K562 leukemia cells (2008), Int. J. Cancer, 123, 2217-2221.
[Gul 2009] Gul, H.I.; Cizmecioglu, M.; Zencir, S.; Gul, M.; Canturk, P.; Atalay, M.; Topcu, Z. Cytotoxic activity of 4-hydroxychalcone derivatives against Jurkat cells and their effects on mammalian DNA topoisomerase I (2009), J. Enzyme Inhib. Med. Chem., 24, 804-807.
[Alpan 2009] Alpan, A.S.; Zencir, S.; Zupko, I.; Coban, G.; Rethy, B.; Gunes, H.S.; Topcu, Z. Biological activity of bis-benzimidazole derivatives on DNA topoisomerase I and HeLa, MCF7 and A431 cells (2009), J. Enzyme Inhib. Med. Chem., 24, 844-849.
[Diana 2008] Diana, P.; Martorana, A.; Barraja, P.; Montalbano, A.; Dattolo, G.; Cirrincione, G.; Dallacqua, F.; Salvador, A.; Vedaldi, D.; Basso, G.; Viola, G. Isoindolo[2,1-a]quinoxaline derivatives, novel potent antitumor agents with dual inhibition of tubulin polymerization and topoisomerase I (2008), J. Med. Chem., 51, 2387-2399.
[Cinelli 2008] Cinelli, M.A.; Morrell, A.; Dexheimer, T.S.; Scher, E.S.; Pommier, Y.; Cushman, M. Design, synthesis, and biological evaluation of 14-substituted aromathecins as topoisomerase I inhibitors (2008), J. Med. Chem., 51, 4609-4619.
[Losasso 2008] Losasso, C.; Cretaio, E.; Fiorani, P.; DAnnessa, I.; Chillemi, G.; Benedetti, P. A single mutation in the 729 residue modulates human DNA topoisomerase IB DNA binding and drug resistance (2008), Nucleic Acids Res., 36, 5635-5644.
[Cinelli 2009] Cinelli, M.A.; Cordero, B.; Dexheimer, T.S.; Pommier, Y.; Cushman, M. Synthesis and biological evaluation of 14-(aminoalkyl-aminomethyl)aromathecins as topoisomerase I inhibitors: investigating the hypothesis of shared structure-activity relationships (2009), Bioorg. Med. Chem., 17, 7145-7155.
[You 2009] You, Q.D.; Li, Z.Y.; Huang, C.H.; Yang, Q.; Wang, X.J.; Guo, Q.L.; Chen, X.G.; He, X.G.; Li, T.K.; Chern, J.W. Discovery of a novel series of quinolone and naphthyridine derivatives as potential topoisomerase I inhibitors by scaffold modification (2009), J. Med. Chem., 52, 5649-5661.
[Song 2010] Song, Y.; Shao, Z.; Dexheimer, T.S.; Scher, E.S.; Pommier, Y.; Cushman, M. Structure-based design, synthesis, and biological studies of new anticancer norindenoisoquinoline topoisomerase I inhibitors (2010), J. Med. Chem., 53, 1979-1989.
[Capranico 2010] Capranico, G.; Marinello, J.; Baranello, L. Dissecting the transcriptional functions of human DNA topoisomerase I by selective inhibitors: implications for physiological and therapeutic modulation of enzyme activity (2010), Biochim. Biophys. Acta, 1806, 240-250.
[Kurtzberg 2011] Kurtzberg, L.S.; Roth, S.; Krumbholz, R.; Crawford, J.; Bormann, C.; Dunham, S.; Yao, M.; Rouleau, C.; Bagley, R.G.; Yu, X.J.; Wang, F.; Schmid, S.M.; Lavoie, E.J.; Teicher, B.A. Genz-644282, a novel non-camptothecin topoisomerase I inhibitor for cancer treatment (2011), Clin. Cancer Res., 17, 2777-2787.
[Gentry 2011] Gentry, A.C.; Juul, S.; Veigaard, C.; Knudsen, B.R.; Osheroff, N. The geometry of DNA supercoils modulates the DNA cleavage activity of human topoisomerase I (2011), Nucleic Acids Res., 39, 1014-1022.
[Liu 2011a] Liu, W.; Zhu, L.; Guo, W.; Zhuang, C.; Zhang, Y.; Sheng, C.; Cheng, P.; Yao, J.; Wang, W.; Dong, G.; Wang, S.; Miao, Z.; Zhang, W. Synthesis and biological evaluation of novel 7-acyl homocamptothecins as Topoisomerase I inhibitors (2011), Eur. J. Med. Chem., 46, 2408-2414.
[Drwal 2011] Drwal, M.N.; Agama, K.; Wakelin, L.P.; Pommier, Y.; Griffith, R. Exploring DNA topoisomerase I ligand space in search of novel anticancer agents (2011), PLoS ONE, 6, e25150.
[Cortopassi 2014] Cortopassi, W.A.; Penna-Coutinho, J.; Aguiar, A.C.; Pimentel, A.S.; Buarque, C.D.; Costa, P.R.; Alves, B.R.; Franca, T.C.; Krettli, A.U. Theoretical and experimental studies of new modified isoflavonoids as potential inhibitors of topoisomerase I from Plasmodium falciparum (2014), PLoS ONE, 9, e91191.
[Yu 2015] Yu, L.M.; Zhang, X.R.; Li, X.B.; Yang, Y.; Wei, H.Y.; He, X.X.; Gu, L.Q.; Huang, Z.S.; Pommier, Y.; An, L.K. Synthesis and biological evaluation of 6-substituted indolizinoquinolinediones as catalytic DNA topoisomerase I inhibitors (2015), Eur. J. Med. Chem., 101, 525-533 .
[Kumar 2014] Kumar, A.; Bora, U. Molecular docking studies of curcumin natural derivatives with DNA topoisomerase I and II-DNA complexes (2014), Interdiscip. Sci. Comput. Life Sci., 6, 285-291 .
[Ranjan 2017] Ranjan, N.; Story, S.; Fulcrand, G.; Leng, F.; Ahmad, M.; King, A.; Sur, S.; Wang, W.; Tse-Dinh, Y.C.; Arya, D.P. Selective inhibition of Escherichia coli RNA and DNA topoisomerase I by Hoechst 33258 derived mono- and bisbenzimidazoles (2017), J. Med. Chem., 60, 4904-4922 .
[Xin 2017] Xin, L.T.; Liu, L.; Shao, C.L.; Yu, R.L.; Chen, F.L.; Yue, S.J.; Wang, M.; Guo, Z.L.; Fan, Y.C.; Guan, H.S.; Wang, C.Y. Discovery of DNA topoisomerase I inhibitors with low-cytotoxicity based on virtual screening from natural products (2017), Mar. Drugs, 15, pii: E217 .
[Gokduman 2016] Gokduman, K. Strategies targeting DNA topoisomerase I in cancer chemotherapy camptothecins, nanocarriers for camptothecins, organic non-camptothecin compounds and metal complexes (2016), Curr. Drug Targets, 17, 1928-1939 .